Hydrogenase-1 large chain (hyaB, b0973, UniProt P0ACD8); also called HYD1, Membrane-bound hydrogenase 1 large subunit, NiFe hydrogenase

Organism: Escherichia coli K-12 MG1655
EC: 1.12.99.6
Location: Cell membrane; Peripheral membrane protein
General function: Involved in nickel cation binding
Specific function: This is one of three E.coli hydrogenases synthesized in response to different physiological conditions. HYD1 is believed to have a role in hydrogen cycling during fermentative growth

Pathways:
Microbial metabolism in diverse environments (ec01120); Trinitrotoluene degradation (ec00633)

Reactions:
Hydrogen (gas) + A => AH(2) (PMID 22102590)
2,4-Diamino-6-nitrotoluene <=> 2,4-Diamino-6-hydroxylaminotoluene
Hydrogen (gas) + Acceptor <=> Reduced acceptor
Hydrogen ion + Electron + 2 Hydrogen ion + menaquinone-8 => Menaquinol 8 + Hydrogen ion
2 Hydrogen ion + Hydrogen (gas) + Menaquinone 8 => Menaquinol 8 + 2 Hydrogen ion

Metabolites:
2-Demethylmenaquinol 8; 2-Demethylmenaquinone 8; Hydrogen (gas); Hydrogen ion; Menaquinol 8; Ubiquinol-8; Ubiquinone-8

Gene Ontology:
Function: binding; catalytic activity; cation binding; ferredoxin hydrogenase activity; ion binding; metal ion binding; nickel ion binding; oxidoreductase activity; oxidoreductase activity, acting on hydrogen as donor; oxidoreductase activity, acting on hydrogen as donor, iron-sulfur protein as acceptor; transition metal ion binding
Process: metabolic process; oxidation reduction

References:
PMID 9278503, PMID 16738553, PMID 2180913, PMID 8905232